Participants:
- adenylyl-molybdopterin [molybdopterin adenine dinucleotide(3−)]: CHEBI:62727; formula C20H23N10O12P2S2, charge -3; SMILES Nc1nc2c(c(=O)[nH]1)N[C@H]1C(S)=C([S-])[C@@H](COP(=O)([O-])OP(=O)([O-])OC[C@H]3O[C@@H](n4cnc5c(N)ncnc54)[C@H](O)[C@@H]3O)O[C@H]1N2
- tungstate: CHEBI:46502; formula O4W, charge -2; SMILES O=[W](=O)([O-])[O-]
- W-molybdopterin cofactor [W(VI)O2(OH)-molybdopterin cofactor(4−)]: CHEBI:71305; formula C10H10N5O9PS2W, charge -4; SMILES Nc1nc2c(c(=O)[nH]1)N[C@H]1C3=C(S[W-](=O)(=O)([O-])S3)[C@@H](COP(=O)([O-])[O-])O[C@H]1N2
- AMP [adenosine 5'-monophosphate(2−)]: CHEBI:456215; formula C10H12N5O7P, charge -2; SMILES Nc1ncnc2c1ncn2[C@@H]1O[C@H](COP(=O)([O-])[O-])[C@@H](O)[C@H]1O
- H(+) [hydron]: CHEBI:15378; formula H, charge 1; SMILES [H+]
Reaction SMILES (left to right): [H][C@@]12NC3=C(N=C(N)NC3=O)N[C@]1([H])O[C@H](COP(=O)([O-])OP(=O)([O-])OC[C@H]1O[C@@H](N3/C=N\C4=C3N=CN=C4N)[C@H](O)[C@@H]1O)C([S-])=C2S.O=[W](=O)([O-])[O-]>>[H][C@@]12NC3=C(N=C(N)NC3=O)N[C@]1([H])O[C@H](COP(=O)([O-])[O-])C1=C2S[W-](=O)(=O)([O-])S1.NC1=NC=NC2=C1N=CN2[C@@H]1O[C@H](COP(=O)([O-])[O-])[C@@H](O)[C@H]1O.[H+]
Status: approved, chemically balanced.

Literature: PMID:18154309

These participants make up RHEA:35295: adenylyl-molybdopterin + tungstate = W-molybdopterin cofactor + AMP + H(+)
Cross-references: MetaCyc RXN-21297
